# G protein complex (Gnb1, Gng2, Mcf2l)
Organism: Rattus norvegicus
Source: CORUM 5.0

Subunits:
- Gnb1
- Gng2
- Mcf2l